Determination of left/right asymmetry in diencephalon enabled by cdx1b Drer
GO-CAM causal activity model. Organism: Danio rerio.

Activities:
1. promoter-specific chromatin binding, enabled by cdx1b [direct assay: PMID 33197427]
   part of: determination of left/right asymmetry in diencephalon [PMID 33197427]

Gene products: cdx1b